Reaction: GDP + Glucomannan longer by one mannose unit = GDP-alpha-D-mannose + Glucomannan
Not balanced or not checked.

The same reaction in each source database:
- ModelSEED: GDP-mannose + Glucomannan = GDP + Glucomannan longer by one mannose unit

Names: GDPmannose:glucomannan 1,4-beta-D-mannosyltransferase; R03829; glucomannan 4-beta-mannosyltransferase
EC numbers: 2.4.1.32 (glucomannan 4-beta-mannosyltransferase)
Source identifiers: ModelSEED rxn11575
MetaNetX MNXR148390
